SBML model, repository sybila/biodivine-boolean-models: Differentiation of T lymphocytes (part 2 of 2)

Publication: PMID 23743337

There is a vast amount of molecular information regarding the differentiation of T lymphocytes, in particular regarding in vitro experimental treatments that modify their differentiation process. This publicly available information was used to infer the regulatory network that controls the differentiation of T lymphocytes into CD4+ and CD8+ cells. Hereby we present a network that consists of 50 nodes and 97 regulatory interactions, representing the main signaling circuits established among molecules and molecular complexes regulating the differentiation of T cells. The network was converted into a continuous dynamical system in the form of a set of coupled ordinary differential equations, and its dynamical behavior was studied. With the aid of numerical methods, nine fixed point attractors were found for the dynamical system. These attractors correspond to the activation patterns observed experimentally for the following cell types: CD4?CD8?, CD4+CD8+, CD4+ naive, Th1, Th2, Th17, Treg, CD8+ naive, and CTL. Furthermore, the model is able to describe the differentiation process from the precursor CD4?CD8? to any of the effector types due to a specific series of extracellular signals.

- IFNg [cytosol]: symbol S_38; initial 0; levels 0-1. Interferon, gamma [Homo sapiens(human)] UniProt Accession ID: P01579 Gene
- TGFB [cytosol]: symbol S_39; initial 0; levels 0-1. Transforming growth factor, beta 1 [Homo sapiens (human)]
- CD8 [cytosol]: symbol S_40; initial 0; levels 0-1. CD8a molecule [Homo sapiens (human)]
- Runx3 [cytosol]: symbol S_41; initial 0; levels 0-1. Runt-related transcription factor 3 [Homo sapiens(human)]
- IFNgR [cytosol]: symbol S_42; initial 0; levels 0-1. interferon gamma receptor 1 [Homo sapiens
- IL4 [cytosol]: symbol S_43; initial 0; levels 0-1. Interleukin 4 [Homo sapiens (human)]
- IL6R [cytosol]: symbol S_44; initial 0; levels 0-1. Interleukin 6 receptor [Homo sapiens(human)]
- IL10 [cytosol]: symbol S_45; initial 0; levels 0-1. Interleukin 10 [Homo sapiens (human)]
- Prf1 [cytosol]: symbol S_46; initial 0; levels 0-1. Perforin 1 (pore forming protein) [Homo sapiens(human)]
- IL4R [cytosol]: symbol S_47; initial 0; levels 0-1. Interleukin 4 receptor [Homo sapiens (human)] UniProt ID: P24394
- JAK1 [cytosol]: symbol S_48; initial 0; levels 0-1. Janus kinase 1
- JAK3 [cytosol]: symbol S_49; initial 0; levels 0-1. Janus kinase 3 [Homo sapiens (human)]
- Notch1 [cytosol]: symbol S_50; initial 0; levels 0-1. Notch 1 [Homo sapiens(human)]

Logical rules
- Tbet [cytosol]: level 1 if S_16 = 1 and not (S_21 = 1 or S_18 = 1 or S_3 = 1) or S_1 = 1 and not (S_21 = 1 or S_18 = 1 or S_3 = 1); otherwise 0
   inputs: Foxp3 [cytosol] (inhibits), Tbet [cytosol] (activates), GATA3 [cytosol] (inhibits), RORgt [cytosol] (inhibits), STAT1 [cytosol] (activates)
   Tbet positively regulates itself [1, 7, 8]. STAT1 negatively regulates Tbet [1, 7, 8]. RORgt negatively regulates Tbet [1, 2, 3, 4, 5]. GATA3 negatively regulates Tbet [1, 2, 3, 4, 5]. Foxp3 negatively regulates Tbet [1, 2, 3, 4, 5].
- STAT4 [cytosol]: level 1 if S_24 = 1 and not (S_3 = 1); otherwise 0
   inputs: GATA3 [cytosol] (inhibits), IL12R [cytosol] (activates)
   IL12R positively regulates STAT4 [1, 2]. GATA3 negatively regulates STAT4 [1, 3].
- GATA3 [cytosol]: level 1 if S_17 = 1 and not (S_21 = 1 or S_18 = 1 or S_1 = 1) or S_3 = 1 and not (S_21 = 1 or S_18 = 1 or S_1 = 1); otherwise 0
   inputs: Foxp3 [cytosol] (inhibits), Tbet [cytosol] (inhibits), GATA3 [cytosol] (activates), RORgt [cytosol] (inhibits), STAT6 [cytosol] (activates)
   GATA3 is negatively regulated by Foxp3, RORgt, and Tbet [1, 2, 3, 4, 5, 6]. GATA3 is positively regulated by itself and STAT6 [1, 7, 8, 9].
- Eomes [cytosol]: level 1 if S_9 = 1 and S_41 = 1 or S_1 = 1 and S_41 = 1; otherwise 0
   inputs: Tbet [cytosol] (activates), IL27R [cytosol] (activates), Runx3 [cytosol] (activates)
   Eomes is independently positively regulated by IL27R, Runx3, or Tbet [1, 2, 3, 4, 5].
- IL2R [cytosol]: level 1 if S_12 = 1; otherwise 0
   inputs: IL2 [extracellular] (activates)
   IL2 positively regulates IL2R [1, 2, 3].
- SMAD2 [cytosol]: level 1 if S_11 = 1; otherwise 0
   inputs: TGFBR [cytosol] (activates)
   TGFBR positively regulates SMAD2 [1, 2, 3].
- IL27R [cytosol]: level 1 if S_15 = 1; otherwise 0
   inputs: IL27 [extracellular] (activates)
   IL27 positively regulates IL27R [1, 2, 3].
- TGFBR [cytosol]: level 1 if S_39 = 1; otherwise 0
   inputs: TGFB [cytosol] (activates)
   TGFB activates TGFBR [1, 2].
- STAT1 [cytosol]: level 1 if S_30 = 1 or S_9 = 1 or S_48 = 1; otherwise 0
   inputs: JAK1 [cytosol] (activates), IL27R [cytosol] (activates), IFNBR [cytosol] (activates)
   IFNBR, IL27R, and JAK1 independently positively regulates STAT1 [1, 2, 3, 4, 5].
- STAT6 [cytosol]: level 1 if S_47 = 1; otherwise 0
   inputs: IL4R [cytosol] (activates)
   IL4R positively regulates STAT6 [1, 2].
- Foxp3 [cytosol]: level 1 if S_18 = 1 and not (S_20 = 1 or S_21 = 1 or S_1 = 1 or S_3 = 1) or S_8 = 1 and not (S_20 = 1 or S_21 = 1 or S_1 = 1 or S_3 = 1); otherwise 0
   inputs: STAT3 [cytosol] (inhibits), SMAD2 [cytosol] (activates), Foxp3 [cytosol] (activates), Tbet [cytosol] (inhibits), GATA3 [cytosol] (inhibits), RORgt [cytosol] (inhibits)
   Foxp3 is negatively regulated by GATa3, RORgt, STAT3, and Tbet [1, 2, 3, 4, 5]. Foxp3 is positively regulated by SMAD2 and Foxp3 itself [1, 6, 7, 8].
- SOCS [cytosol]: level 1 if S_16 = 1 or S_1 = 1; otherwise 0
   inputs: Tbet [cytosol] (activates), STAT1 [cytosol] (activates)
   STAT1 and Tbet both positively and independently regulate SOCS [1, 2, 3, 4]
- STAT3 [cytosol]: level 1 if S_32 = 1 or S_49 = 1 or S_28 = 1; otherwise 0
   inputs: IL10R [cytosol] (activates), JAK3 [cytosol] (activates), IL23R [cytosol] (activates)
   IL10R positively regulates STAT3 [1, 2, 3]. IL23R positively regulates STAT3 [1, 2, 3]. JAK3 positively regulates STAT3 [1, 4].
- RORgt [cytosol]: level 1 if S_8 = 1 and S_20 = 1 or S_21 = 1 and not (S_1 = 1 or S_18 = 1 or S_3 = 1); otherwise 0
   inputs: STAT3 [cytosol] (activates), SMAD2 [cytosol] (activates), Foxp3 [cytosol] (inhibits), Tbet [cytosol] (inhibits), GATA3 [cytosol] (inhibits), RORgt [cytosol] (activates)
   Foxp3, GATA3, Tbet independently negatively regulate RORGT [1, 2, 3, 4, 5]. SMAD2, STAT3, and RORgt itself all independently positively regulates RORGT [1, 6, 7, 8].
- NFAT [cytosol]: level 1 if S_4 = 1; otherwise 0
   inputs: TCR [extracellular] (activates)
   TCR positively regulates NFAT [1, 2].
- IL12R [cytosol]: level 1 if S_13 = 1 and not (S_17 = 1); otherwise 0
   inputs: IL12 [extracellular] (activates), STAT6 [cytosol] (inhibits)
   Il12 positively regulates IL12R [1, 2]. STAT6 negatively regulates IL12R [1, 3].
- ThPOK [cytosol]: level 1 if S_21 = 1 or S_1 = 1 and not (S_41 = 1) or S_25 = 1 or S_36 = 1 and not (S_40 = 1) or S_3 = 1 or S_4 = 1 or S_18 = 1; otherwise 0
   inputs: CD4 [cytosol] (activates), ThPOK [cytosol] (activates), TCR [extracellular] (activates), Foxp3 [cytosol] (activates), Tbet [cytosol] (activates), GATA3 [cytosol] (activates), RORgt [cytosol] (activates), Runx3 [cytosol] (inhibits), CD8 [cytosol] (inhibits)
   ThPOK positively regulates itself [1, 7]. CD4 positively regulates ThPOK [1, 6]. GATA3 positively regulates ThPOK [1, 2, 3]. TCR positively regulates ThPOK [1, 4]. Tbet, Foxp3, and RORgt all independently and positively regulate ThPOK [1]. Runx3 negatively regulates ThPOK [1, 5]. CD8 negatively regulates ThPOK [1, 6].
- IRAK [cytosol]: level 1 if S_31 = 1; otherwise 0
   inputs: IL18R [cytosol] (activates)
   IL18R positively regulates IRAK [1, 2].
- IL7R [cytosol]: level 1 if S_5 = 1 and not (S_4 = 1); otherwise 0
   inputs: TCR [extracellular] (inhibits), IL7 [extracellular] (activates)
   IL7 positively regulates IL7R [1, 2]. TCR negatively regulates IL7R [1, 3, 4].
- IL23R [cytosol]: level 1 if S_14 = 1; otherwise 0
   inputs: IL23 [extracellular] (activates)
   IL23 positively regulates IL23R [1, 2, 3].
- STAT5 [cytosol]: level 1 if S_7 = 1 and not (S_19 = 1) or S_27 = 1 and not (S_19 = 1); otherwise 0
   inputs: IL7R [cytosol] (activates), SOCS [cytosol] (inhibits), IL2R [cytosol] (activates)
   IL2R and IL7R independently activate STAT5 [1, 2, 3, 4, 5]. SOCS negatively regulates STAT5 [1, 2, 6].
- IFNBR [cytosol]: level 1 if S_35 = 1; otherwise 0
   inputs: IFNB [extracellular] (activates)
   IFN-B positively regulates IFN-BR [1, 2].
- IL18R [cytosol]: level 1 if S_10 = 1 and not (S_17 = 1); otherwise 0
   inputs: IL18 [extracellular] (activates), STAT6 [cytosol] (inhibits)
   IL18 positively regulates IL18R [1, 2]. STAT6 negatively regulates IL18R [1, 3].
- IL10R [cytosol]: level 1 if S_45 = 1; otherwise 0
   inputs: IL10 [cytosol] (activates)
   IL10 positively regulates Il10R [1, 2].
- IL17 [cytosol]: level 1 if S_21 = 1; otherwise 0
   inputs: RORgt [cytosol] (activates)
   RORgt positively regulates IL17 [1, 2].
- Gzmb [cytosol]: level 1 if S_6 = 1; otherwise 0
   inputs: Eomes [cytosol] (activates)
   Eomes positively regulates GZMB [1, 2].
- CD4 [cytosol]: level 1 if S_36 = 1 and not (S_41 = 1) or S_25 = 1 or S_50 = 1; otherwise 0
   inputs: CD4 [cytosol] (activates), ThPOK [cytosol] (activates), Runx3 [cytosol] (inhibits), Notch1 [cytosol] (activates)
   Cd4 is positively regulated by Notch1 [1,6,7]. Cd4 is positively regulates by ThPOK [1,6,7]. Cd4 positively regulates itself [1,2,3]. Runx3 negatively regulates cd4 [1,4,5].
- IL6 [cytosol]: level 1 if S_21 = 1; otherwise 0
   inputs: RORgt [cytosol] (activates)
   RORgt positively regulates il6 [1, 2].
- IFNg [cytosol]: level 1 if S_26 = 1 and not (S_20 = 1) or S_6 = 1 and not (S_20 = 1) or S_2 = 1 and not (S_20 = 1) or S_1 = 1 and not (S_20 = 1); otherwise 0
   inputs: STAT3 [cytosol] (inhibits), Eomes [cytosol] (activates), STAT4 [cytosol] (activates), Tbet [cytosol] (activates), IRAK [cytosol] (activates)
   Eomes, IRAK, STAT4, and Tbet all independently positively regulates IFNG [1, 2, 3, 4, 5, 6, 7]. STAT3 negatively regulates IFNG [1, 8].
- TGFB [cytosol]: level 1 if S_18 = 1; otherwise 0
   inputs: Foxp3 [cytosol] (activates)
   Foxp3 positively regulates TGFB [1, 2].
- CD8 [cytosol]: level 1 if S_50 = 1 and not (S_4 = 1 or S_25 = 1) or S_40 = 1 and not (S_4 = 1 or S_25 = 1) or S_41 = 1 and not (S_4 = 1 or S_25 = 1); otherwise 0
   inputs: ThPOK [cytosol] (inhibits), TCR [extracellular] (inhibits), Runx3 [cytosol] (activates), Notch1 [cytosol] (activates), CD8 [cytosol] (activates)
   TCR or thPOK positively regulates CD8 [1, 2, 3, 4]. CD8 positively self-regulates [1, 8, 9]. Notch1 or Runx3 negatively regulate CD8 [1, 5, 6, 7].
- Runx3 [cytosol]: level 1 if S_41 = 1 and not (S_36 = 1 or S_25 = 1) or S_40 = 1 and not (S_36 = 1) or S_29 = 1; otherwise 0
   inputs: CD4 [cytosol] (inhibits), ThPOK [cytosol] (inhibits), STAT5 [cytosol] (activates), Runx3 [cytosol] (activates), CD8 [cytosol] (activates)
   RUNX3 positively regulates itself [1]. CD8 and STAT5 independently positively regulates RUNX3 [1, 7, 8, 9]. CD4 or ThPOK inhibit RUNX3 [1, 2, 3, 4, 5, 6].
- IFNgR [cytosol]: level 1 if S_38 = 1; otherwise 0
   inputs: IFNg [cytosol] (activates)
   IFNG positively regulates IFNGR [1, 2, 3].
- IL4 [cytosol]: level 1 if S_3 = 1 and not (S_16 = 1); otherwise 0
   inputs: GATA3 [cytosol] (activates), STAT1 [cytosol] (inhibits)
   STAT1 negatively regulates IL4 [1, 3]. GATA3 positively regulates IL4 [1, 2].
- IL6R [cytosol]: level 1 if S_37 = 1; otherwise 0
   inputs: IL6 [cytosol] (activates)
   IL6 positively regulates IL64 [1, 2, 3].
- IL10 [cytosol]: level 1 if S_3 = 1; otherwise 0
   inputs: GATA3 [cytosol] (activates)
   GATA3 positively regulates IL10 [1, 2].
- Prf1 [cytosol]: level 1 if S_6 = 1; otherwise 0
   inputs: Eomes [cytosol] (activates)
   Eomes positively regulates Prf1 [1, 2, 3].
- IL4R [cytosol]: level 1 if S_43 = 1 and not (S_19 = 1); otherwise 0
   inputs: IL4 [cytosol] (activates), SOCS [cytosol] (inhibits)
   SOCS1 negatively regulates IL4R [1, 4]. IL4 positively regulates IL4R [1, 2, 3].
- JAK1 [cytosol]: level 1 if S_42 = 1; otherwise 0
   inputs: IFNgR [cytosol] (activates)
   IFNgr positively regulates JAK1 [1, 2, 3].
- JAK3 [cytosol]: level 1 if S_44 = 1; otherwise 0
   inputs: IL6R [cytosol] (activates)
   IL6R positively regulates JAK3 [1, 2].
- Notch1 [cytosol]: level 1 if S_23 = 1; otherwise 0
   inputs: Dll1 [extracellular] (activates)
   Dll1 activates Notch1 [1, 2].